# enoyl-[acyl-carrier-protein] reductase (NADH) (3-hydroxy-3-methylglutaryl-CoA transporter, ?, UniProt Z0Z000)

Organism: not recorded

## Function
3-hydroxy-3-methylglutaryl-CoA transporter is a predicted transporter localized to the mitochondria inner membrane that is theorized to import 3-hydroxy-3-methylglutaryl-CoA into the mitochondrial matrix from the cytosol.

## Reactions catalysed
 trans-2-enoyl-[acyl-carrier protein] + NADH + Hydrogen Ion => 2,3,4-saturated fatty acyl-[acp]  + NAD